MNXR203911: reaction in the MetaNetX namespace

Reaction: 2-Hydroxy Carbamazepine Glucuronide [side 1] = 2-Hydroxy Carbamazepine Glucuronide [side 2]
Mass and charge balanced. Transport between compartments.

The same reaction in each source database:
- VMH 2OH_CBZ_GLCt: 2-Hydroxy Carbamazepine Glucuronide [extracellular] => 2-Hydroxy Carbamazepine Glucuronide [cytosol]
- VMH 2OH_CBZ_GLCtex: 2-Hydroxy Carbamazepine Glucuronide [extracellular] => 2-Hydroxy Carbamazepine Glucuronide [periplasm]
